# acetyl-CoA:[protein]-L-lysine N6-acetyltransferase
KEGG reaction R13675

Equation
Acetyl-CoA + Protein lysine <=> CoA + Protein N6-acetyl-L-lysine

Substrate-product pairs
- Protein lysine / Protein N6-acetyl-L-lysine (RC00096)

Enzymes
- [protein]-L-lysine N-acetyltransferase (EC 2.3.1.338)
